Curated chemical-gene interactions, Comparative Toxicogenomics Database
Organism: Mus musculus

The compound results in increased expression of mRNA:
- Ifih1, Ifit3, Ifnb1, Il12b, Il23a, Il6, Irf3, Irf7, Mavs, Mvp, Rigi, Rsad2, Tnf, Traf3, Traf6, Trim21, Uxt (PMID 25321315)

The compound affects the localization of protein:
- Ctsb (PMID 12813466)

The compound results in increased expression of protein:
- Sqstm1 (PMID 32773031)

Interactions in context:
- the compound inhibits the reaction [Fluorouracil results in increased secretion of IL1B protein] (PMID 32314717)
- [Dronabinol co-treated with the compound] results in increased expression of SQSTM1 protein (PMID 32773031)
- [HU 211 co-treated with the compound] results in increased expression of SQSTM1 protein (PMID 32773031)
- the compound inhibits the reaction [Canagliflozin inhibits the reaction [Doxorubicin results in increased expression of SQSTM1 protein]] (PMID 39631538)
- the compound inhibits the reaction [Fluorouracil results in increased secretion of TLR9 protein] (PMID 32314717)

Effects on cell and tissue processes:
- BAK1 protein affects the reaction [the compound results in increased apoptotic process], in Embryo, Mammalian, Fibroblasts (PMID 12813466)
- BAX protein affects the reaction [the compound results in increased apoptotic process], in Embryo, Mammalian, Fibroblasts (PMID 12813466)
- the compound results in increased apoptotic process, in Embryo, Mammalian, Fibroblasts (PMID 12813466)
- the compound results in decreased autophagy, in Fibroblasts (PMID 29940786)
- the compound results in decreased Golgi organization, in Kidney (PMID 29940786)
- the compound results in decreased Golgi organization, in Intestines (PMID 29940786)
- BAK1 protein affects the reaction [the compound results in increased mitochondrial depolarization], in Embryo, Mammalian, Fibroblasts, Mitochondrial Membranes (PMID 12813466)
- BAX protein affects the reaction [the compound results in increased mitochondrial depolarization], in Embryo, Mammalian, Fibroblasts, Mitochondrial Membranes (PMID 12813466)
- the compound results in increased mitochondrial depolarization, in Embryo, Mammalian, Fibroblasts, Mitochondrial Membranes (PMID 12813466)
- the compound inhibits the reaction [Fluorouracil results in increased positive regulation of apoptotic process], in Intestine, Small (PMID 32314717)
- the compound inhibits the reaction [Fluorouracil results in increased regulation of NIK/NF-kappaB signaling], in Intestine, Small (PMID 32314717)
- BAK1 protein affects the reaction [the compound results in increased release of cytochrome c from mitochondria], in Embryo, Mammalian, Fibroblasts (PMID 12813466)
- BAX protein affects the reaction [the compound results in increased release of cytochrome c from mitochondria], in Embryo, Mammalian, Fibroblasts (PMID 12813466)
- the compound results in increased release of cytochrome c from mitochondria, in Embryo, Mammalian, Fibroblasts (PMID 12813466)
- the compound results in decreased viral gene expression, in Hepatocytes, Cell Line, Tumor (PMID 25321315)
- the compound results in decreased viral gene expression, in Macrophages, Cell Line, Tumor (PMID 25321315)
- the compound results in decreased viral life cycle, in Fetus (PMID 28694387)
- the compound results in decreased viral life cycle, in Placenta (PMID 28694387)

Compound: Hydroxychloroquine (MeSH D006886)
